Organism: Pseudomonas aeruginosa PAO1
Location: Extracellular
General function: movement of cell or subcellular component, cell adhesion, cellular response to sodium dodecyl sulfate, cell aggregation, cellular response to oxygen levels, cellular response to organic cyclic compound, cellular response to organic cyclic compound, pathogenesis, cellular response to oxygen levels

Protein: fimbrial subunit CupA1 probable fimbrial protein (precursor); component of adhesin (cupA1, PA2128)